DCAF8: innate immunity interactions
Curated in InnateDB. Organism: Homo sapiens.

DCAF8 interacts with CUL4A (physical association). affinity chromatography technology, PMID 19295130; affinity chromatography technology, PMID 21145461; anti tag coimmunoprecipitation, epithelial cell, embryonic kidney cell line, PMID 21145461